Spen (MGI:MGI:1891706)
GO-CAM causal activity model. Organism: Mus musculus.

Annotated activities:
- Spen has DNA-binding transcription factor activity [PMID 10451362]
- Spen acts causally upstream of or within positive regulation of DNA-templated transcription [PMID 10451362]
- Spen acts causally upstream of or within negative regulation of DNA-templated transcription [PMID 10451362]
- Spen has not DNA binding [PMID 15778499]
- Spen has protein binding; input Ncor2 [PMID 15778499]
- Spen has protein binding; input Msx2 [PMID 10451362]
- Spen has protein binding; input Hivep1 [PMID 15778499]
- Spen has single-stranded DNA binding [PMID 10451362]
- Spen has transcription corepressor activity [PMID 15778499]
Other statements:
- Spen (located in nucleus) [PMID 15778499]